# LldR regulon

Organism: Shewanella putrefaciens CN-32
Source: RegPrecise 3
Regulator type: Transcription factor
Regulation mode: activator (repressor)
Size: 3 genes in 1 operons
Method: comparative genomics reconstruction; positions are relative to the first gene's start codon

Regulated operons:
Operon lldE-lldF-lldG
  Site: TAAATTAGGACTACTTATTTC at -123 (score 6.2)
  lldE (Sputcn32_1270): Predicted L-lactate dehydrogenase, Fe-S oxidoreductase subunit YkgE
  lldF (Sputcn32_1269): Predicted L-lactate dehydrogenase, Iron-sulfur cluster-binding subunit YkgF
  lldG (Sputcn32_1268): Predicted L-lactate dehydrogenase, hypothetical protein subunit SO1518

Biological process: Lactate utilization
Effector: L-lactate
Regulator family: LysR
Regulator locus tag: Sputcn32_2769
Regulog: LldR - Shewanellaceae
